Initiation of coagulation cascade (part 2 of 2)

Organism: Homo sapiens
Source: Reactome R-HSA-9769735

Part of: Coagulation pathway

Steps in order, 18 in all:

Step 13. FVa intermediate + FXa -> FVa intermediate:FXa
This Reactome event shows Ca²⁺-dependent association between factor V (FVa) intermediate and activated factor X (FXa) on the cell surface.
During the initiation phase of coagulation, partial cleavage of FV at Arg737 and Arg1046 is catalyzed by either FXa or trace amounts of thrombin (reviewed by Camire RM & Bos MHA, 2009). This cleavage disrupts the inhibitory intramolecular interaction within FV by removing the N‑terminal basic region (FV (738‑1046)) while exposing the acidic region (AR (1047-1573)) of the B domain. At this stage, partially cleaved, procoagulant‑active FVa intermediates are generated. While FVa intermediate species exhibit the prothrombinase cofactor activity by binding FXa, their function is tightly regulated by tissue factor pathway inhibitor α (TFPIα), which binds with high affinity to the exposed AR of FVa intermediate species (Wood JP et al., 2013; van Doorn P et al., 2017; Petrillo T et al., 2021; Mohammed BM et al., 2024). Interaction with TFPIα prevents the cleavage of FV intermediate at Arg1573, inhibiting its prothrombinase cofactor activity (Wood JP et al., 2013; van Doorn P et al., 2017; Petrillo T et al., 2021; Mohammed BM et al., 2024). The final cleavage at Arg1573, primarily mediated by thrombin, completely removes the inhibitory B domain fully converting FV into its activated form, FVa, which binds FXa with higher affinity (Bunce MW et al., 2013; Bos MHA & Camire RM, 2012; Ruben EA et al., 2021; Mohammed BM et al., 2023, 2024).
factor Xa [extracellular region] + FVa intermediate [extracellular region] → FVa intermediate:FXa [plasma membrane]
Inhibited by: TFPIα:FV intermediate:PROS1 [extracellular region] (active unit: TFPIα)
Where:
  factor Xa = complex of 20 Ca2+, 11xCbxE-3D-F10(41-179), F10(235-488)
  11xCbxE-3D-F10(41-179): with L-gamma-carboxyglutamic acid at 79, L-gamma-carboxyglutamic acid at 72, L-gamma-carboxyglutamic acid at 69, L-gamma-carboxyglutamic acid at 66, L-gamma-carboxyglutamic acid at 65, L-gamma-carboxyglutamic acid at 60, L-gamma-carboxyglutamic acid at 59, L-gamma-carboxyglutamic acid at 56, L-gamma-carboxyglutamic acid at 54, L-gamma-carboxyglutamic acid at 47, L-gamma-carboxyglutamic acid at 46, (2S,3R)-3-hydroxyaspartic acid at 103
  FVa intermediate = complex of Ca2+, F5(29-737), F5(1047-2224)
  FVa intermediate:FXa = complex of FXa, FVa intermediate
  FXa = complex of F10(235-488), 20 Ca2+, 11xCbxE-3D-F10(41-179)
  TFPIα:FV intermediate:PROS1 = complex of TFPIα, 11xCbxE-PROS1, FVa intermediate
  11xCbxE-PROS1: with L-gamma-carboxyglutamic acid at 77, L-gamma-carboxyglutamic acid at 73, L-gamma-carboxyglutamic acid at 70, L-gamma-carboxyglutamic acid at 67, L-gamma-carboxyglutamic acid at 66, L-gamma-carboxyglutamic acid at 61, L-gamma-carboxyglutamic acid at 60, L-gamma-carboxyglutamic acid at 57, L-gamma-carboxyglutamic acid at 55, L-gamma-carboxyglutamic acid at 48, L-gamma-carboxyglutamic acid at 47
PMID: 28671348, 24014022, 22707727, 33684942, 12163491, 33376137, 38007061, 14982929, 27801970, 24127605, 36862974, 19765210

Step 14. TF:FVIIa converts FX to FXa
During the initiation phase of coagulation, factor IX (FIX) interacts with tissue factor (TF)-bound factor VIIa (FVIIa) forming the ternary TF:FVIIa:FIX complex where FIX is converted to FIXa (Osterud B & Rapaport SI 1977; Komiyama Y et al., 1990; Kirchhofer D et al., 2000; Zhong D et al. 2002). The conversion of FIX to FIXa requires proteolytic cleavages after Arg191 and Arg226. Upon this cleavage, the activation peptide (Ala192-Arg226) is released leaving the light chain, FIX (47-191), and the heavy chain, FIX (227-461), that are held together by a disulfide bond to form the activated factor IX (FIXa) (Di Scipio RG et al., 1978; Yoshitake S et al. 1985; Geng Y et al., 2012; reviewed by Vadivel K & Bajaj SP 2012). This cleavage is catalyzed by the protease activity of FVIIa in the presence of TF and phosphatidylserine-rich phospholipid in the Ca2+-dependent manner (Osterud B & Rapaport SI 1977; Komiyama Y et al., 1990; Banner DW et al. 1996; Lu G et al., 2004; Bajaj SP et al. 2006). The light chain of FIX contains the gamma-carboxyglutamic acid (Gla) domain, and two epidermal growth factor-like (EGF1 and EGF2) domains. The heavy FIX (227-461) chain contains the catalytic protease domain (Yoshitake S et al. 1985). Gla and EGF1 domains of FIX are responsible for the interaction with FVIIa and TF, facilitating the formation of the ternary complex (Zhong D et al. 2002; Thiec F et al., 2003; Ndonwi M et al., 2005; reviewed by Vadivel K & Bajaj SP 2012). Additionally, FIX binds to phospholipid membranes through the Gla domain (Jacobs M et al. 1994; Huang M et al., 2004). Further, computational models of TF:FVIIa:FIX or TF:FVIIa:FX suggest that in the formed ternary complex, the scissile peptide bond in FIX (and in the structurally similar FX) moves toward the active site cleft in FVIIa, triggering the formation of the oxyanion hole in FVIIa to enable efficient proteolysis (Vadivel K & Bajaj SP 2012). FVIIa, bound to TF at the endothelial cell surface, cleaves FIX first after Arg191, forming the inactive intermediate which is released from FVIIa. The intermediate form of FIX must rebind to the protease to be cleaved after Arg226 to form an activated FIXa. As the second cleavage is rate-limiting, the inactive intermediate accumulates during FIX activation by FVIIa (reviewed by Vadivel K & Bajaj SP 2012).
TF:F7a [plasma membrane] + 12xCbxE-3D-F9(47-461) [extracellular region] → TF:F7a:F9a [plasma membrane] + F9(192-226) [extracellular region]
Catalysed by: TF:F7a [plasma membrane], serine-type endopeptidase activity (EC 3.4.21.-)
Activated by: Ca2+ [extracellular region]
Where:
  TF:F7a = complex of PalmC, 2HC-F3, factor VIIa
  PalmC, 2HC-F3: with S-palmitoyl-L-cysteine at 277, L-cystine (cross-link) at 218
  factor VIIa = complex of 10xCbxE-F7, Ca2+, F7(213-466)
  10xCbxE-F7: with L-gamma-carboxyglutamic acid at 95, L-gamma-carboxyglutamic acid at 89, L-gamma-carboxyglutamic acid at 86, L-gamma-carboxyglutamic acid at 85, L-gamma-carboxyglutamic acid at 80, L-gamma-carboxyglutamic acid at 79, L-gamma-carboxyglutamic acid at 76, L-gamma-carboxyglutamic acid at 74, L-gamma-carboxyglutamic acid at 67, L-gamma-carboxyglutamic acid at 66
  12xCbxE-3D-F9(47-461): with L-gamma-carboxyglutamic acid at 86, L-gamma-carboxyglutamic acid at 82, L-gamma-carboxyglutamic acid at 79, L-gamma-carboxyglutamic acid at 76, L-gamma-carboxyglutamic acid at 73, L-gamma-carboxyglutamic acid at 72, L-gamma-carboxyglutamic acid at 67, L-gamma-carboxyglutamic acid at 66, L-gamma-carboxyglutamic acid at 63, L-gamma-carboxyglutamic acid at 61, L-gamma-carboxyglutamic acid at 54, L-gamma-carboxyglutamic acid at 53, (2S,3R)-3-hydroxyaspartic acid at 110
  TF:F7a:F9a = complex of TF:F7a, factor IXa
  factor IXa = complex of HC-C335-F9(227-461), 12xCbxE-3D-HC-C178-F9(47-191)
  HC-C335-F9(227-461): with L-cystine (cross-link) at 335
  12xCbxE-3D-HC-C178-F9(47-191): with L-gamma-carboxyglutamic acid at 86, L-gamma-carboxyglutamic acid at 82, L-gamma-carboxyglutamic acid at 79, L-gamma-carboxyglutamic acid at 76, L-gamma-carboxyglutamic acid at 73, L-gamma-carboxyglutamic acid at 72, L-gamma-carboxyglutamic acid at 67, L-gamma-carboxyglutamic acid at 66, L-gamma-carboxyglutamic acid at 63, L-gamma-carboxyglutamic acid at 61, L-gamma-carboxyglutamic acid at 54, L-gamma-carboxyglutamic acid at 53, (2S,3R)-3-hydroxyaspartic acid at 110, L-cystine (cross-link) at 178
PMID: 2994716, 31537632, 15634274, 2040636, 2248955, 11723140, 14963035, 22961984, 7929250, 22652793, 8598903, 659613, 12529356, 271951, 16757484, 14722079, 10858285
Follows, from another pathway: FIX is secreted (in Amplification and propagation of coagulation cascade)
Next: step 15

Step 15. TF:FVIIa:FIXa ->TF:FVIIa + FIXa
This Reactome event shows the release of FIXa from the TF:FVII:FIXa complex.
TF:F7a:F9a [plasma membrane] → TF:F7a [plasma membrane] + factor IXa [extracellular region]
PMID: 8578528, 22652793, 2248955
Leads on, in another pathway, to: factor VIIIa + factor IXa -> factor VIIIa:factor IXa (in Amplification and propagation of coagulation cascade)

Step 16. FVIII is cleaved to generate FVIIIa (TF:FVIIa:FXa catalyst)
Small amounts of factor VIII (FVIII, F8) can be activated by proteolytic cleavage in the early stages of coagulation (Nogami K et al., 2003; Soeda T et al., 2010; Yada K et al., 2011; Kamikubo Y et al., 2017; Furukawa S et al., 2019; Nakajima Y & Nogami K 2024). The cleavage is catalyzed by activated factor X (FXa) or activated factor VII (FVIIa), which associate with tissue factor (TF) to form the ternary TF:FVIIa:FX complex on the surface of damaged endothelial cells (Norledge BV et al., 2003; Venkateswarlu D et al., 2003; reviewed in Vadivel K & Bajaj SP 2012). Cleavage at Arg391, Arg759 and Arg1708 of FVIII by FXa (and possibly by FVIIa) produces pro-coagulant active cofactor FVIIIa, which is essential for the activation of FX (Eaton D et al., 1986; Soeda T et al., 2010; Griffiths AE et al., 2013; Kamikubo Y et al., 2017; Furukawa S et al., 2019; Nakajima Y & Nogami K 2024). In contrast, cleavage at Arg355 or Arg581 by FXa (and FVIIa) inactivates FVIII resulting in a loss of coagulant activity (Eaton D et al., 1986; Nogami K et al., 2003; Plantier JL et al., 2010; Yada K et al., 2011; DeAngelis JP et al., 2012; Nakajima Y & Nogami K 2024).
This Reactome event describes the FXa-catalyzed cleavage of FVIII (F8), which circulates in its inactive form bound to von Willebrand factor (VWF). The cleavage occurs at Arg391, Arg759 and Arg1708 producing several smaller polypeptides, FVIII (20-391), FVIII (392-759) and FVIII (1709-2351), that form heterotrimeric activated FVIIIa. The polypeptide FVIII (760-1332) of the C-terminal B domain of the heavy chain is released. The a3 acidic polypeptide on the N-terminal side of the A3 domain of the light chain is also released, however, and as this polypeptide mediates the association of FVIII with VWF, the activated FVIIIa is released from VWF (reviewed in Shen BW et al., 2008; Camire RM & Bos MHA 2009; Childers KC et al., 2022). Activated FVIIIa then binds FIXa contributing to FIXa:FVIIIa-mediated generation of FXa during the initiation phase. FXa together with cofactor FVa proteolytically cleaves prothrombin (FII) to thrombin (FIIa). Once activated, thrombin cleaves more FVIII, leading to the amplified production of FVIIIa, formation of FVIIIa:FIXa complex and activation of FX on the platelet surface during the amplification and propagation phases (reviewed by Fay PJ 2004; Olgasi C et al., 2024).
factor VIII:von Willebrand factor multimer → factor VIIIa + F8(1668-1708) + von Willebrand factor multimer + F8(760-1332)
Compartment: extracellular region
Catalysed by: TF:FVIIa:FXa [plasma membrane], serine-type endopeptidase activity (active unit: FXa) (EC 3.4.21.-)
Where:
  factor VIII:von Willebrand factor multimer = complex of factor VIII, 50 VWF(764-2813)
  factor VIII = complex of F8(20-1332), F8(1668-2351)
  factor VIIIa = complex of F8(1709-2351), F8(392-759), F8(20-391)
  von Willebrand factor multimer = complex of 50 VWF(764-2813)
  TF:FVIIa:FXa = complex of FXa, TF:F7a
PMID: 14750502, 35722946, 14579355, 37925034, 22411993, 20735721, 12426309, 30756344, 14684146, 17965321, 28729433, 21437361, 38426281, 23580639, 22652793, 3082357, 19874476, 19765210
Follows, from another pathway: FVIII is secreted (in Amplification and propagation of coagulation cascade)

Step 17. formation of TF:F7 complex
This Reactome event describes binding of the cell surface-bound tissue factor (TF) to the circulating factor VII (FVII) zymogen.
FVII circulates in plasma mostly in the zymogen form; about 1% of plasma FVII is found in the active serine protease form FVIIa (FVIIa) (Morrissey JH et al. 1993). Upon tissue injury or inflammation, the coagulation process is initiated by exposure of the cell surface–anchored TF at an injury site to circulating blood (Langer F & Ruf W 2014; Ansari SA et al. 2019). The extracellular part of TF binds both FVII and FVIIa with very high affinity and specificity in a Ca²⁺-dependent manner (Ruf W et al. 1991; Kelley RF et al. 2004; Vadivel K& Bajaj SP 2012; Prasad R & Sen P 2018). The complex formed between TF and plasma FVII or FVIIa initiates the coagulation protease cascade by converting the zymogens FIX and FX to the active proteases FIXa and FXa, which are involved in the generation of thrombin. The allosteric binding of TF to FVIIa greatly increases the enzymatic activity of FVIIa, as revealed by a 20- to 100-fold increase in the rate of amidolysis of small, chromogenic peptidyl substrates (Broze GJ Jr & Majerus PW.1980; Butenas S et al. 1994; Higashi S et al. 1996). The TF:FVII zymogen complex has low but measurable proteolytic activity on factor X, suggesting that this complex initiates TF-dependent clotting through a minimal generation of factor Xa, which in turn catalyzes the activation of FVII from plasma. (Rao LV et al. 1986). As factor VIIa accumulates, TF:FVIIa complexes also form, accelerating the process (Nemerson Y 1988). A second model, building on the observation that normal plasma contains low levels of activated FVIIa constitutively, suggests that complexes with FVIIa form immediately at the onset of clotting (Rapaport SI and Rao LV 1995). The two models are not mutually exclusive, and in any event, the central roles of TF and FVIIa in generating an initial supply of factors IXa and Xa, and the self-limiting nature of the process due to the action of TFPI, are all well-established.
Factor VII:Ca2+ [extracellular region] + PalmC, 2HC-F3 [plasma membrane] → TF:F7 [plasma membrane]
Activated by: Ca2+ [extracellular region]
Where:
  Factor VII:Ca2+ = complex of Ca2+, 10xCbxE-F7(61-466)
  10xCbxE-F7(61-466): with L-gamma-carboxyglutamic acid at 95, L-gamma-carboxyglutamic acid at 89, L-gamma-carboxyglutamic acid at 86, L-gamma-carboxyglutamic acid at 85, L-gamma-carboxyglutamic acid at 80, L-gamma-carboxyglutamic acid at 79, L-gamma-carboxyglutamic acid at 76, L-gamma-carboxyglutamic acid at 74, L-gamma-carboxyglutamic acid at 67, L-gamma-carboxyglutamic acid at 66
  TF:F7 = complex of 10xCbxE-F7(61-466), Ca2+, PalmC, 2HC-F3
PMID: 8900128, 3527261, 28150568, 30861549, 8427965, 8136382, 24452853, 8578528, 22652793, 3275472, 7354023, 14756558, 3488776, 1874730
Next: step 18

Step 18. TF:FVII converts FX into FXa
This Reactome event describes binding of factor X (FX) to the tissue factor (TF) : factor VII (FVII) complex, followed by cleavage and activation of FX within the ternary complex TF:VII:FX. The amino terminal part of the heavy chain of FX, the FX activation peptide (183-234), is released (this peptide has no known function).
The proteolytic activity of FVIIa and FVII is allosterically induced upon binding to TF, which is exposed on the membrane surfaces of TF-bearing cells at sites of vascular injury (Bach R et al., 1986; Nakagaki T et al., 1991; Butenas S et al., 1996; Banner DW et al., 1996; Higashi S et al., 1996; Kelley RF et al., 2004; Bajaj SP et al., 2006; Persson E & Olsen OH 2011; Madsen JJ et al., 2015; Sorensen AB et al., 2019; Madsen JJ & Olsen OH 2021). The phospholipid composition in the cell membrane regulates pro-coagulant activity of TF:FVII (and TF:FVIIa) (Shaw AW et al., 2007; Muller MP et al., 2022). The TF:FVII zymogen complex has low (comparing to TF:FVIIa) but measurable proteolytic activity on factor X, suggesting that this complex can initiate the TF-dependent clotting at earlier stages through a generation of a small amount of factor Xa, which in turn catalyzes the proteolytic activation of FVII (Rao LV et al. 1986, 1988; reviewed by Nemerson Y 1988). As factor VIIa accumulates, the formed TF:FVIIa complexes accelerate the process of FXa generation through a reciprocal activation of FXa and FVIIa toward each other. Upon activation, FXa can remain associated with the TF:FVII (and TF:FVIIa) complex, forming the ternary complexes TF:VII:FXa and TF:VIIa:FXa (Norledge BV et al., 2003; Venkateswarlu D et al., 2003; reviewed by Ruf W 2021). The docking models and mutagenesis studies suggest that TF interacts with the gamma-carboxyglutamic acid (Gla) domain and epidermal growth factor (EGF)-like 1 domain of FX, while serine protease (SP) domain of FVII/FVIIa interacts with the Gla, EGF-2, and SP domains of FX. These interactions allow for the alignment of the active site of FVIIa with the substrate, leading to the cleavage of FX (Zhong D et al., 2002; Norledge BV et al., 2003; Venkateswarlu D et al., 2003; reviewed in Lee CJ et al., 2010; Vadivel K & Bajaj SP 2012). Besides generation of FXa, this ternary complex (1) proteolytically activates FVIII and thereby promotes the TF-independent mode of the clotting cascade, (2) activates protease-activated receptors (PARs) 1 and 2, influencing immune responses and inflammation, (3) and regulates the formation of the quaternary TF:FVII:FXa:TFPI complex with TF pathway inhibitor (TFPI), which blocks activities of both FXa and FVIIa (reviewed by Ruf W 2021).
factor X [extracellular region] + TF:F7 [plasma membrane] → F10(183-234) [extracellular region] + TF:FVII:FXa [plasma membrane]
Catalysed by: TF:F7 [plasma membrane], serine-type endopeptidase activity (EC 3.4.21.-)
Activated by: APLs [external side of plasma membrane]
Where:
  factor X = complex of F10(183-488), 11xCbxE-3D-F10(41-179)
  TF:FVII:FXa = complex of FXa, TF:F7
  APLs = any of PE, PS
  PE = phosphatidylethanolamine zwitterion
  PS = 3-sn-phosphatidyl-L-serine
PMID: 8900128, 14750502, 3527261, 1932002, 31003762, 14579355, 20156644, 33893900, 17200119, 6980899, 33917935, 11723140, 21622226, 25403348, 3261869, 3275472, 22652793, 35853076, 8598903, 14756558, 16757484, 3488776, 8639673

Members (23): AGRN, F10, F2, F3, F5, F7, F8, F9, GPC1, GPC2, GPC3, GPC4, GPC5, GPC6, HSPG2, PROS1, SDC1, SDC2, SDC3, SDC4, SERPINC1, TFPI, VWF